phytol O-acyltransferase
Rhea reaction RHEA:68128

Enzyme classification: EC 2.3.1.314, phytol O-acyltransferase
Equation: phytol + a fatty acyl-CoA = a fatty acid phytyl ester + CoA
Left side:
- phytol: CHEBI:17327; formula C20H40O, charge 0; SMILES C/C(=C\CO)CCC[C@H](C)CCC[C@H](C)CCCC(C)C
- a fatty acyl-CoA [fatty acyl-CoA(4−)]: CHEBI:77636; formula C22H31N7O17P3SR, charge -4; SMILES *C(=O)SCCNC(=O)CCNC(=O)[C@H](O)C(C)(C)COP(=O)([O-])OP(=O)([O-])OC[C@H]1O[C@@H](n2cnc3c(N)ncnc32)[C@H](O)[C@@H]1OP(=O)([O-])[O-]
Right side:
- a fatty acid phytyl ester [fatty acid phytyl ester]: CHEBI:177021; formula C21H39O2R, charge 0; SMILES *C(=O)OC/C=C(\C)CCC[C@H](C)CCC[C@H](C)CCCC(C)C
- CoA [coenzyme A(4−)]: CHEBI:57287; formula C21H32N7O16P3S, charge -4; SMILES CC(C)(COP(=O)([O-])OP(=O)([O-])OC[C@H]1O[C@@H](n2cnc3c(N)ncnc32)[C@H](O)[C@@H]1OP(=O)([O-])[O-])[C@@H](O)C(=O)NCCC(=O)NCCS
Reaction SMILES (left to right): C/C(=C\CO)CCC[C@H](C)CCC[C@H](C)CCCC(C)C.*C(=O)SCCNC(=O)CCNC(=O)[C@H](O)C(C)(C)COP(=O)([O-])OP(=O)([O-])OC[C@H]1O[C@@H](N2C=NC3=C2N=CN=C3N)[C@H](O)[C@@H]1OP(=O)([O-])[O-]>>*C(=O)OC/C=C(\C)CCC[C@H](C)CCC[C@H](C)CCCC(C)C.CC(C)(COP(=O)([O-])OP(=O)([O-])OC[C@H]1O[C@@H](N2C=NC3=C2N=CN=C3N)[C@H](O)[C@@H]1OP(=O)([O-])[O-])[C@@H](O)C(=O)NCCC(=O)NCCS
Status: approved, chemically balanced.
Cross-references: MetaCyc RXN-24164
General form of 5 reaction(s):
- phytol + tetradecanoyl-CoA = tetradecanoate phytyl ester + CoA (RHEA:68132)
- phytol + dodecanoyl-CoA = dodecanoate phytyl ester + CoA (RHEA:68188)
- phytol + decanoyl-CoA = decanoate phytyl ester + CoA (RHEA:68192)
- (7Z,10Z,13Z)-hexadecatrienoyl-CoA + phytol = (7Z,10Z,13Z)-hexadecatrienoate phytyl ester + CoA (RHEA:68220)
- phytol + hexadecanoyl-CoA = hexadecanoate phytyl ester + CoA (RHEA:79171)

Enzymes curated in Swiss-Prot (4 proteins, 3 organisms):
- Arabidopsis thaliana (Mouse-ear cress): PES2, Phytyl ester synthase 2, chloroplastic (Q9LW26; physiological direction left-to-right; experimental; PMID:22623494); PES1, Phytyl ester synthase 1, chloroplastic (Q9ZVN2; physiological direction left-to-right; experimental; PMID:22623494)
- Picosynechococcus sp. (strain ATCC 27264 / PCC 7002 / PR-6) (Agmenellum quadruplicatum): plsC, Plastoquinone/plastoquinol acyltransferase (P0DYI0; curator inference; PMID:40314852)
- Synechocystis sp. (strain ATCC 27184 / PCC 6803 / Kazusa): dgat, Plastoquinone/plastoquinol acyltransferase (P73931; curator inference; PMID:32123083, PMID:39581854, PMID:40314852)

Literature: PMID:22623494
